Hypothetical pathway for flagellin glycosylation and lipopolysaccharide (LPS) modification in Aeromonas caviae Sch3N
Identification of a putative glycosyltransferase responsible for the transfer of pseudaminic acid onto the polar flagellin of Aeromonas caviae Sch3N. Jennifer L Parker, et al. Microbiologyopen. 2012 Jun;1(2):149-160. PMC3426422, F5

Hypothetical pathway for flagellin glycosylation and lipopolysaccharide (LPS) modification in Aeromonas caviae Sch3N. The biosynthetic pathway to Pse5Ac7Ac is based on the predicted functions of the A. caviae proteins compared with those elucidated for Campylobacter jejuni and Helicobacter pylori proteins (; ). Following biosynthesis of Pse5Ac7Ac by the FlmABD and NeuB, Pse5Ac7Ac is activated by covalent linkage to CMP with NeuA. CMP-Pse5Ac7Ac is then either transferred onto the flagellin by Maf1, which we predict to be a polar flagellin specific glycosyltransferase, or transferred onto a sugar-antigen carrier lipid (ACL) by Lst to create an LPS O-antigen unit, and this O-antigen unit is subsequently transported across the cytoplasmic membrane by Lsg.
